phenylpyruvate:oxygen oxidoreductase (hydroxylating,decarboxylating)
KEGG reaction R01372

[Equation]
Phenylpyruvate + Oxygen <=> 2-Hydroxyphenylacetate + CO2

[Compounds]
  Oxygen (C00007, O2)
  CO2 (C00011, CO2)
  Phenylpyruvate (C00166, C9H8O3)
  2-Hydroxyphenylacetate (C05852, C8H8O3)

[Substrate-product pairs]
  Phenylpyruvate / 2-Hydroxyphenylacetate (RC00505)

[Pathways]
  Phenylalanine metabolism (map00360)
  Metabolic pathways (map01100)

[Enzymes]
  1.99.2.1 Transferred to (EC 1.13.11.27)

[Orthologs]
  4-hydroxyphenylpyruvate dioxygenase (HPD, hppD, K00457): human HPD; Arabidopsis PDS1

[Cross-references]
  RHEA: 31110
